Protein complexes predicted from mass spectrometry experiments, hu.MAP 3.0, confidence level 2 of 6 (1 is the highest)
Organism: Homo sapiens

Complex 06269.1: SACK1G, WDR62, KIF1B, RAF1, ARAF, HDAC4, EML3, RASSF8, PARD3, HDAC7
Complex 06270.1: ZBTB39, AOPEP
Complex 06271.1: PTCD1, NME6, PIGY, RPUSD3, MCAT, RCC1L, NGRN, DDX28, FASTKD2
Complex 06272.1: Q8WV35, RTEL1
Complex 06273.1: GRAP2, USP8, GAB2
Complex 06274.1: CSNK1E, FAM110C, STOX2
Complex 06275.1: B4GAT1, ADGRL2, GABRE, FAR2
Complex 06276.1: H1-3, LIN28B, LENEP
Complex 06277.1: PLAUR, LAMB3
Complex 06278.1: CDC45, GINS1, GINS3, GINS2
Complex 06279.1: HYKK, IFRD1, ZNF292, GYPA, ARMH3, EVA1A
Complex 06280.1: LEP, LEPR
Complex 06281.1: BLTP2, RADX, VPS13C, VPS13B, VPS13A, DNAJC7
Complex 06282.1: CCDC70, NCOA5, SLTM
Complex 06283.1: AP2A2, AP2A1, EPS15, AP2S1, AP2B1, FCHO2, RALBP1, ITSN1, RUNDC3A, AAGAB, NECAP1, STON2, AP2M1, SGIP1, CCDC32, NECAP2, ITSN2, CALCOCO1, EPS15L1
Complex 06284.1: LYPLA1, CAMKK1, TRIM11, DMRTB1
Complex 06285.1: SYNGR3, METTL16, A4GALT, OSTC, SLC39A9, MTFP1
Complex 06286.1: ZNF37A, TRIM28, ZNF124, ZNF674, KRABD4, KRABD5
Complex 06287.1: XPC, HLTF, RNF146, PARP2
Complex 06288.1: N4BP3, AFDN, NAV1
Complex 06289.1: EFCAB14, GRAMD2A, GRAMD1C, GRAMD1A, GRAMD2B, EXD2
Complex 06290.1: SLC12A8, C5AR1, SLC29A2, TTC39A, PAQR7, XKR8
Complex 06291.1: PDIA3, GML
Complex 06292.1: CEP55, SYNC
Complex 06293.1: POU2F2, TMEM108, SFXN5
Complex 06294.1: TMEM255A, WWP1
Complex 06295.1: TSPOAP1, CD244, POMT1
Complex 06296.1: ZNF91, CCDC15, TRIM44, DACH2, DACH1, TRIM17
Complex 06297.1: HNRNPR, SYNCRIP, KHDRBS1, HNRNPA0, SAFB2
Complex 06298.1: PGRMC2, MFHAS1
Complex 06299.1: CDC42BPA, KCTD17, FAM89A, NLRP1, THAP9
Complex 06300.1: RPS6KA5, RPS6KA4, MAPK4
Complex 06301.1: RNASEL, ANKRD52, ASB13, HIF1AN, ANKFY1
Complex 06302.1: STARD3, ADCK1
Complex 06303.1: ZIC2, NAGK
Complex 06304.1: CCDC85C, PPP1R11, ZFYVE9, PPP1CC, PPP1CA, RASSF7, PPP1R8, TP53BP2, CCDC85B, PPP1R18, CNST, ZFYVE16, LMTK2, CSRNP3, PPP1R13B, CSRNP1, C12orf57, CSRNP2, TANC2, PLCL2, SHOC2
Complex 06305.1: LALBA, CSN3, ELP5, ELP4, PIPOX
Complex 06306.1: PDE4A, VEGFB, LRFN4
Complex 06307.1: BMPR1A, PLEKHH3
Complex 06308.1: LGALS9, LGALS8, LGALS3, CD58, PTPRG, SLC26A2, ITGA1, ALCAM, NECTIN1, PTPRK, CD276, KIAA0319L, SLC15A4, KIAA1549, PTGFRN, SLC12A6, HEG1, SLC12A7, SLC4A7, ENPP4
